A lipid-related gene of Drosophila melanogaster (LIPID MAPS Proteome Database).

Catalytic Activity: Hexadecanal + CoA + NADP(+) = hexadecanoyl-CoA + NADPH.
Function: Catalyzes the reduction of saturated fatty acyl-CoA to fatty alcohols.
Similarity: Belongs to the fatty acyl-CoA reductase family.
Subcellular Location: Membrane ; Multi-pass membrane protein .
GO function: fatty-acyl-CoA reductase (alcohol-forming) activity (IEA); long-chain-fatty-acyl-CoA reductase activity (ISS)
GO process: lipid metabolic process (IEA); wax biosynthetic process (ISS)
GO component: integral component of membrane (IEA); peroxisome (ISS)
Domains: Fatty acyl-CoA reductase; Male sterility, NAD-binding; NAD(P)-binding domain

This is CG8306, CG8306 gene product from transcript CG8306-RA (Drosophila melanogaster).